forsterite
Rattus norvegicus, Comparative Toxicogenomics Database, MeSH C503823

Forsterite results in increased expression of protein:
- Msln (PMID 20933535)
